Coagulation factor V (F5, UniProt P12259)

Organism: Homo sapiens

Function:
Central regulator of hemostasis. It serves as a critical cofactor for the prothrombinase activity of factor Xa that results in the activation of prothrombin to thrombin

Reactions it takes part in:
Coagulation factor V => Coagulation factor Va; catalysed by Thrombin
Coagulation factor Xa + Coagulation factor V => Prothrombinase complex